EC 2.5.1.18: glutathione transferase (BRENDA) (part 22 of 27)

Protein in Onchocerca volvulus: studied in [Hoppner 2004]; GST2 (P46427) [Torres-Rivera 2008a]
Substrates and products in Onchocerca volvulus: glutathione + 1-chloro-2,4-dinitrobenzene -> S-(2,4-dinitrophenyl)glutathione + HCl [Torres-Rivera 2008a]; glutathione + 4-hydroxynon-2-enal -> ? [Torres-Rivera 2008a]; glutathione + cumene hydroperoxide -> ? [Torres-Rivera 2008a]; glutathione + hexa-2,4-dienal -> ? [Torres-Rivera 2008a]; glutathione + trans-2-nonenal -> ? [Torres-Rivera 2008a]; glutathione + trans-trans-2,4-decadienal -> ? [Torres-Rivera 2008a]; no detectable activity with 1,2-dichloro-4-nitrobenzene, ethacrynic acid, bromosulphthalein, and 1,2-epoxy-3-(4-nitrophenoxy) propane [Torres-Rivera 2008a]
Inhibitors (-) in Onchocerca volvulus: 1-Amino-4-{[4-({4-chloro-6-[(2-sulfophenyl)amino]-1,3,5-triazin-2-yl}amino)-3-sulfophenyl]amino}-9,10-dioxo-9,10-dihydro-2-anthracenesulfonic acid [Torres-Rivera 2008a]; Bromosulphthalein [Torres-Rivera 2008a]; haematin [Torres-Rivera 2008a]; Triphenyltin chloride [Torres-Rivera 2008a]
IC50 in Onchocerca volvulus: 0.00003 mM for Cibacron blue 3GA [Torres-Rivera 2008a]; 0.00005 mM for Triphenyltin chloride [Torres-Rivera 2008a]; 0.00055 mM for haematin [Torres-Rivera 2008a]; 0.00075 mM for Bromosulphthalein [Torres-Rivera 2008a]
KM in Onchocerca volvulus: 2.71 mM for 1-chloro-2,4-dinitrobenzene [Torres-Rivera 2008a]
Localisation in Onchocerca volvulus: cytosol [Hoppner 2004, Torres-Rivera 2008a]
Subunits in Onchocerca volvulus: homodimer (2 * 36000) [Torres-Rivera 2008a]
Molecular weight in Onchocerca volvulus: 36000 Da (2 * 36000) [Torres-Rivera 2008a]
Crystal structure in Onchocerca volvulus: recombinant GST2, hanging-drop vapour-diffusion method. Two different crystal forms are grown under identical conditions. They belong to space groups P2(1)2(1)2 and P2(1), respectively. The unit-cell parameters obtained are a = 112.6, b = 84.3, c = 45.1 A from the P2(1)2(1)2 crystal and a = 51.6, b = 82.3, c = 56.7 A, beta = 95.89 degrees from the P2(1) form [Hoppner 2004]
Cloning in Onchocerca volvulus: expression of GST2 in Escherichia coli [Hoppner 2004]
Purification in Onchocerca volvulus: recombinant GST2 [Hoppner 2004]
Names used in Onchocerca volvulus: GST2 [Hoppner 2004]; glutathione S-transferase [Torres-Rivera 2008a]; GST [Torres-Rivera 2008a]

Protein in Lolium arundinaceum: studied in [Del Buono 2007]
Substrates and products in Lolium arundinaceum: glutathione + 1-chloro-2,4-dinitrobenzene -> S-(2,4-dinitrophenyl)glutathione + HCl [Del Buono 2007]
Activators (+) in Lolium arundinaceum: benoxacor (induces 200% content increase of isozyme GST I in treated shoots) [Del Buono 2007]; benoxacor (induces 30% content increase of isozyme GST II in treated shoots) [Del Buono 2007]; not activated by benoxacor [Del Buono 2007]
Specific activity in Lolium arundinaceum: 0.165 µmol/min/mg (after 162fold purification) [Del Buono 2007]; 0.51 µmol/min/mg (after 162fold purification) [Del Buono 2007]; 34.55 µmol/min/mg (after 162fold purification) [Del Buono 2007]
Source tissue in Lolium arundinaceum: shoot [Del Buono 2007]
Subunits in Lolium arundinaceum: heterodimer (1 * 27500 + 1 * 26000, gel filtration) [Del Buono 2007]; heterodimer (1 * 28000 + 1 * 27200, gel filtration) [Del Buono 2007]; heterodimer (1 * 29000 + 1 * 28000, gel filtration) [Del Buono 2007]; heterodimer (1 * 30000 + 1 * 27500, gel filtration) [Del Buono 2007]
Molecular weight in Lolium arundinaceum: 26000 Da (1 * 27500 + 1 * 26000, gel filtration) [Del Buono 2007]; 27200 Da (1 * 28000 + 1 * 27200, gel filtration) [Del Buono 2007]; 27500 Da (1 * 27500 + 1 * 26000, gel filtration) [Del Buono 2007]; 27500 Da (1 * 30000 + 1 * 27500, gel filtration) [Del Buono 2007]; 28000 Da (1 * 28000 + 1 * 27200, gel filtration) [Del Buono 2007]; 28000 Da (1 * 29000 + 1 * 28000, gel filtration) [Del Buono 2007]; 29000 Da (1 * 29000 + 1 * 28000, gel filtration) [Del Buono 2007]; 30000 Da (1 * 30000 + 1 * 27500, gel filtration) [Del Buono 2007]
Purification in Lolium arundinaceum: ammonium sulfate precipitation, Q Sepharose column chromatography, GSTrap column chromatography, and High Q column chromatography [Del Buono 2007]
Names used in Lolium arundinaceum: glutathione S-transferase [Del Buono 2007]; GST I (isozyme) [Del Buono 2007]; GST II (isozyme) [Del Buono 2007]; GST III (isozyme) [Del Buono 2007]; GST IV (isozyme) [Del Buono 2007]

Protein in Brucella anthropi: gst (P81065) [Allocati 2008]
Substrates and products in Brucella anthropi: glutathione + 1-chloro-2,4-dinitrobenzene -> S-(2,4-dinitrophenyl)glutathione + HCl [Allocati 2008]
Inhibitors (-) in Brucella anthropi: guanidine hydrochloride (retains 30% of its functionality at 0.5 M) [Allocati 2008]
KM in Brucella anthropi: 0.132 mM for glutathione (wild type enzyme, at 30°C) [Allocati 2008]; 0.46 mM for 1-chloro-2,4-dinitrobenzene (mutant enzyme C10A/S11A, at 30°C) [Allocati 2008]; 3.095 mM for 1-chloro-2,4-dinitrobenzene (wild type enzyme, at 30°C) [Allocati 2008]; 3.933 mM for 1-chloro-2,4-dinitrobenzene (mutant enzyme C10A, at 30°C) [Allocati 2008]; 13.93 mM for glutathione (mutant enzyme C10A/S11A, at 30°C) [Allocati 2008]; 13.96 mM for glutathione (mutant enzyme C10A, at 30°C) [Allocati 2008]
kcat in Brucella anthropi: 0.45 s-1 for glutathione (mutant enzyme C10A/S11A, at 30°C) [Allocati 2008]; 0.85 s-1 for 1-chloro-2,4-dinitrobenzene (mutant enzyme C10A/S11A, at 30°C) [Allocati 2008]; 2.35 s-1 for 1-chloro-2,4-dinitrobenzene (wild type enzyme, at 30°C) [Allocati 2008]; 10.78 s-1 for 1-chloro-2,4-dinitrobenzene (mutant enzyme C10A, at 30°C) [Allocati 2008]; 11.79 s-1 for glutathione (mutant enzyme C10A, at 30°C) [Allocati 2008]; 16.51 s-1 for glutathione (wild type enzyme, at 30°C) [Allocati 2008]
Specific activity in Brucella anthropi: 0.08 µmol/min/mg (mutant enzyme C10A/S11A, at 30°C) [Allocati 2008]; 3.1 µmol/min/mg (mutant enzyme C10A, at 30°C) [Allocati 2008]; 5.9 µmol/min/mg (wild type enzyme, at 30°C) [Allocati 2008]
Variants in Brucella anthropi: C10A (the mutation causes the preferential binding of glutathione to the H-site, the mutant shows a decrease in activity of about 50%, drastic increase in Km value for glutathione of 105fold, and 23fold lower catalytic efficiency compared to the wild type enzyme) [Allocati 2008]; C10A/S11A (mutant shows dramatic decrease in specific activity of about 98%, the double mutation exhibits loss of affinity for glutathione, a Km value 10-fold higher than in the wild type, and a 291fold decrease of the catalytic efficiency compared to the wild type enzyme) [Allocati 2008]
Thermal stability in Brucella anthropi: 50 °C (wild type enzyme retains 80% of initial activity at about 50°C) [Allocati 2008]
Crystal structure in Brucella anthropi: in the presence of glutathione, hanging drop vapour diffusion method, using 2 M ammonium sulfate as a precipitating agent [Allocati 2008]
Cloning in Brucella anthropi: expressed in Escherichia coli strain XL1-Blue [Allocati 2008]
Purification in Brucella anthropi: DEAE column chromatography and glutathione-affinity Sepharose column chromatography [Allocati 2008]
Renaturation in Brucella anthropi: in 0.1 M potassium phosphate buffer (pH 6.5) containing 1 mM EDTA and 5 mM dithiothreitol, with 4 M guanidine hydrochloride [Allocati 2008]
Names used in Brucella anthropi: glutathione S-transferase [Allocati 2008]; GST [Allocati 2008]

Protein in Pseudomonas putida: studied in [Thompson 2007]
Natural substrates and products in Pseudomonas putida: 2-hydroxychromene-2-carboxylic acid -> trans-o-hydroxybenzylidene pyruvic acid (HCCA isomerase catalyzes the glutathione-dependent interconversion of 2-hydroxychromene-2-carboxylic acid and trans-o-hydroxybenzylidene pyruvic acid in the naphthalene catabolic pathway of Pseudomonas putida, mechanisms in the naphthalene catabolic pathwayoverview) [Thompson 2007]
Substrates and products in Pseudomonas putida: 2-hydroxychromene-2-carboxylic acid -> trans-o-hydroxybenzylidene pyruvic acid (the dimeric protein binds one molecule of GSH very tightly and a second molecule of GSH with much lower affinity, GSH acts as a tightly bound cofactor in the reaction, binding structure, overview) [Thompson 2007]; 2-hydroxychromene-2-carboxylic acid + reduced glutathione -> trans-o-hydroxybenzylidene pyruvic acid + ? [Thompson 2007]
Cofactors in Pseudomonas putida: GSH (binding structure, overview) [Thompson 2007]
Inhibitors (-) in Pseudomonas putida: trans-o-hydroxybenzylidene pyruvic acid [Thompson 2007]
Ki in Pseudomonas putida: 0.136 mM for trans-o-hydroxybenzylidene pyruvic acid (pH 7.0, 25°C, recombinant enzyme) [Thompson 2007]
KM in Pseudomonas putida: steady-state and ligand binding kinetics, recombinant enzyme [Thompson 2007]; 0.017 mM for reduced glutathione (pH 7.0, 25°C, recombinant enzyme) [Thompson 2007]; 0.084 mM for 2-hydroxychromene-2-carboxylic acid (pH 7.0, 25°C, recombinant enzyme) [Thompson 2007]; 0.138 mM for trans-o-hydroxybenzylidene pyruvic acid (pH 7.0, 25°C, recombinant enzyme) [Thompson 2007]
kcat in Pseudomonas putida: 19 s-1 for trans-o-hydroxybenzylidene pyruvic acid (pH 7.0, 25°C, recombinant enzyme) [Thompson 2007]; 39 s-1 for reduced glutathione (pH 7.0, 25°C, recombinant enzyme) [Thompson 2007]; 47 s-1 for 2-hydroxychromene-2-carboxylic acid (pH 7.0, 25°C, recombinant enzyme) [Thompson 2007]
Specific activity in Pseudomonas putida: 270 µmol/min/mg (purified recombinant enzyme in presence of reduced glutathione) [Thompson 2007]
Localisation in Pseudomonas putida: soluble [Thompson 2007]
Subunits in Pseudomonas putida: dimer [Thompson 2007]
pH optimum in Pseudomonas putida: 7 (assay at) [Thompson 2007]
Temperature optimum in Pseudomonas putida: 25 °C (assay at) [Thompson 2007]
Crystal structure in Pseudomonas putida: purified enzyme complexed with glutathione, 2-hydroxychromene-2-carboxylic acid, and trans-o-hydroxybenzylidene pyruvic acid, 10 mg/ml protein in storage buffer, with 1 mM GSH, and 1 mM HCCA at 21°C, all crystals are grown under 7 ml of Als oil in a microbatch plate, X-ray diffraction structure determination and analysis at 1.7 A resolution, structure modeling [Thompson 2007]
Cloning in Pseudomonas putida: expression in Escherichia coli strain BL21(DE3) [Thompson 2007]
Purification in Pseudomonas putida: recombinant soluble enzyme from supernatant by anion exchange chromatograpy and gel filtration [Thompson 2007]
Names used in Pseudomonas putida: 2-hydroxychromene-2-carboxylic acid isomerase [Thompson 2007]; HCCA isomerase [Thompson 2007]; kappa class glutathione transferase [Thompson 2007]; kappa class GSH transferase [Thompson 2007]

Protein in Ovis aries: studied in [Jakoby 1985, Prabhu 2003]; sheep, 7 cationic isoenzymes, 5 anionic isoenzymes [Reddy 1983b]
Natural substrates and products in Ovis aries: RX + glutathione -> HX + R-S-glutathione (participates in detoxification) [Jakoby 1985]; microsomal Ya-GST might be involved in the protection of membranes from peroxidative damage and its function is greatly affected by its localization in the membranes [Prabhu 2003]
Substrates and products in Ovis aries: specificity [Jakoby 1985, Reddy 1983b]; glutathione + 1,2-epoxy-3-(4-nitrophenoxy)propane -> ? (anionic isozyme) [Reddy 1983b]; glutathione + 1-chloro-2,4-dinitrobenzene -> S-2,4-dinitrophenylglutathione + HCl [Reddy 1983b]; glutathione + cumene hydroperoxide -> ? [Reddy 1983b]; glutathione + linoleic acid hydroperoxide -> ? (cationic isozyme) [Reddy 1983b]; glutathione + tert-butyl hydroperoxide -> ? (anionic isozyme) [Reddy 1983b]; (13S,9Z,11E)-13-hydroperoxyoctadeca-9,11-dienoic acid + GSH -> ? [Prabhu 2003]; (15S,5Z,8Z,10E,14Z)-15-hydroperoxyeicosa-5,8,10,14-tetraenoic acid + GSH -> ? [Prabhu 2003]; (5S,6E,8Z,11Z,14Z)-5-hydroperoxyeicosa-6,8,11,14-tetraenoic acid + GSH -> ? [Prabhu 2003]; (9S,10E,12E)-9-hydroperoxyoctadeca-10,12-dienoic acid + GSH -> ? [Prabhu 2003]; 1-chloro-2,3-dinitrobenzene + GSH -> S-(2,3-dinitrophenyl)glutathione + HCl [Prabhu 2003]; 4-hydroxy-2-nonenal + GSH -> ? [Prabhu 2003]
Specific activity in Ovis aries: 14.5 µmol/min/mg (cationic isozymes) [Reddy 1983b]; 20.4 µmol/min/mg (anionic isozymes) [Reddy 1983b]
Localisation in Ovis aries: microsome [Prabhu 2003]
Source tissue in Ovis aries: liver [Jakoby 1985, Reddy 1983b, Prabhu 2003]
Subunits in Ovis aries: dimer (2 * 26000, anionic isoenzyme) [Reddy 1983b]; dimer (2 * 24000, cationic isoenzyme) [Reddy 1983b]
Molecular weight in Ovis aries: 24000 Da (2 * 24000, cationic isoenzyme) [Reddy 1983b]; 26000 Da (2 * 26000, anionic isoenzyme) [Reddy 1983b]
Names used in Ovis aries: Ya-GST [Prabhu 2003]

Protein in Ancylostoma caninum: GST (Q6J1M5) (GST-1; canine hookworm, gene gst-1) [Zhan 2005]; GST (Q6J1M5) [Torres-Rivera 2008a]
Natural substrates and products in Ancylostoma caninum: glutathione + hematin -> ? (GST-1 is involved in parasite heme detoxification during hemoglobin digestion or heme uptake) [Zhan 2005]
Substrates and products in Ancylostoma caninum: glutathione + 1-chloro-2,4-dinitrobenzene -> chloride + 2,4-dinitrophenyl-glutathione [Zhan 2005]; glutathione + hematin -> ? (high affinity binding by GST-1) [Zhan 2005]; glutathione + 1-chloro-2,4-dinitrobenzene -> S-(2,4-dinitrophenyl)glutathione + HCl [Torres-Rivera 2008a]
Inhibitors (-) in Ancylostoma caninum: haematin [Torres-Rivera 2008a]
IC50 in Ancylostoma caninum: 0.00323 mM for haematin [Torres-Rivera 2008a]
Source tissue in Ancylostoma caninum: adult (isozyme GST-1) [Zhan 2005]; hypodermis [Zhan 2005]; intestine (low activity) [Zhan 2005]; developmental expression profile, mRNA encoding GST-1 is detected in adults, eggs, and larval stages, but the protein is detected only in adult hookworm somatic extracts and excretory/secretory products, overview [Zhan 2005]; muscle [Zhan 2005]
Subunits in Ancylostoma caninum: x * 24000, isozyme GST-1, SDS-PAGE [Zhan 2005]; homodimer (2 * 30000) [Torres-Rivera 2008a]
Molecular weight in Ancylostoma caninum: 24000 Da (x * 24000, isozyme GST-1, SDS-PAGE) [Zhan 2005]; 30000 Da (2 * 30000) [Torres-Rivera 2008a]
pH optimum in Ancylostoma caninum: 6.5 (assay at) [Zhan 2005]
Temperature optimum in Ancylostoma caninum: 25 °C (assay at) [Zhan 2005]
Cloning in Ancylostoma caninum: gene gst-1, DNA and amino acid sequence determination and analysis, expression of His-tagged GST-1 in Pichia pastoris strain X-33 [Zhan 2005]
Purification in Ancylostoma caninum: recombinant His-tagged GST-1 from Pichia pastoris strain X-33 by nickel affinity chromatography [Zhan 2005]
Application in Ancylostoma caninum: medicine (isozyme GST-1 is a vaccine target) [Zhan 2005]
Names used in Ancylostoma caninum: glutathione S-transferase [Zhan 2005, Torres-Rivera 2008a]; GST-1 [Zhan 2005]; GST [Torres-Rivera 2008a]

Protein in Musca domestica: GST-6B (Q9U795) (two epsilon-class GSTs MdGST6A and MdGST6B) [Nakamura 2013]
Substrates and products in Musca domestica: 1-chloro-2,4-dinitrobenzene + glutathione -> S-(2,4-dinitrophenyl)glutathione + HCl [Nakamura 2013]
KM in Musca domestica: 0.0067 mM for 1-chloro-2,4-dinitrobenzene (recombinant His-tagged wild-type enzyme, pH and temperature not specified in the publication) [Nakamura 2013]; 0.0084 mM for 1-chloro-2,4-dinitrobenzene (recombinant His-tagged mutant R113A, pH and temperature not specified in the publication) [Nakamura 2013]; 0.0088 mM for 1-chloro-2,4-dinitrobenzene (recombinant detagged wild-type enzyme, pH and temperature not specified in the publication) [Nakamura 2013]; 0.0728 mM for 1-chloro-2,4-dinitrobenzene (recombinant His-tagged mutant F108G, pH and temperature not specified in the publication) [Nakamura 2013]
kcat in Musca domestica: 0.99 s-1 for 1-chloro-2,4-dinitrobenzene (recombinant His-tagged mutant F108G, pH and temperature not specified in the publication) [Nakamura 2013]; 1.13 s-1 for glutathione (mutant F108G, pH and temperature not specified in the publication) [Nakamura 2013]; 8 s-1 for 1-chloro-2,4-dinitrobenzene (recombinant His-tagged mutant R113A, pH and temperature not specified in the publication) [Nakamura 2013]; 11 s-1 for glutathione (mutant R113A, pH and temperature not specified in the publication) [Nakamura 2013]; 11.7 s-1 for 1-chloro-2,4-dinitrobenzene (recombinant His-tagged wild-type enzyme, pH and temperature not specified in the publication) [Nakamura 2013]; 14 s-1 for glutathione (wild-type enzyme, pH and temperature not specified in the publication) [Nakamura 2013]; 25.1 s-1 for 1-chloro-2,4-dinitrobenzene (recombinant detagged wild-type enzyme, pH and temperature not specified in the publication) [Nakamura 2013]
kcat/KM in Musca domestica: 0.014 mM-1 s-1 for 1-chloro-2,4-dinitrobenzene (recombinant His-tagged mutant F108G, pH and temperature not specified in the publication) [Nakamura 2013]; 0.95 mM-1 s-1 for 1-chloro-2,4-dinitrobenzene (recombinant His-tagged mutant R113A, pH and temperature not specified in the publication) [Nakamura 2013]; 1.73 mM-1 s-1 for 1-chloro-2,4-dinitrobenzene (recombinant His-tagged wild-type enzyme, pH and temperature not specified in the publication) [Nakamura 2013]
Function in Musca domestica: malfunction (mutation at Phe108, located just below Arg113 in the binding pocket, reduces the affinity and catalytic activity to both GSH and the electrophilic co-substrate, 1-chloro-2,4-dinitrobenzene) [Nakamura 2013]; the substrate binding pocket of MdGST6B, involving Arg113 and Phe121 on helix 4, is narrower compared to other delta- and epsilon-class GSTs, structure, overview. The Arg113 hydrogen bond does not play a crucial role in catalysis [Nakamura 2013]
Variants in Musca domestica: F108G (site-directed mutagenesis, the mutant shows reduced affinity and catalytic activity to both GSH and the electrophilic co-substrate, 1-chloro-2,4-dinitrobenzene, compared to the wild-type enzyme) [Nakamura 2013]; R113A (site-directed mutagensis, the mutant shows activity slightly reduced affinity and catalytic activity to both GSH and the electrophilic co-substrate, 1-chloro-2,4-dinitrobenzene, compared to the wild-type enzyme) [Nakamura 2013]
Subunits in Musca domestica: isozyme MdGST6B shows typical GST folding comprised of N-terminal and C-terminal domains [Nakamura 2013]
Crystal structure in Musca domestica: purified recombinant detagged isozyme MdGST6B complexed with reduced glutathione, hanging drop vapor diffusion method, 10 mg/ml protein in 10 mM Tris-HCl, pH 8.0, and 10 mM GSH is mixed in a 1:1 ratio with a reservoir solution containing 0.1 M HEPES-NaOH, pH 7.0, and 1.2 M Na citrate, 20°C, several days, X-ray diffraction structure determination and analysis at 1.8 A resolution [Nakamura 2013]
Cloning in Musca domestica: expression of His6-tagged isozyme MdGST6B in Escherichia coli strain BL21 CodonPlus (DE3)-RIL [Nakamura 2013]
Purification in Musca domestica: recombinant N-terminally His6-tagged isozyme MdGST6B from Escherichia coli strain BL21 CodonPlus (DE3)-RIL by nickel affinity chromatography [Nakamura 2013]
Names used in Musca domestica: epsilon-class glutathione transferase [Nakamura 2013]

Protein in Apis mellifera macedonica: isoenzyme I; isoenzyme II [Papadopoulos 2004]
Substrates and products in Apis mellifera macedonica: 1-chloro-2,4-dinitrobenzene + GSH -> ? [Papadopoulos 2004]; 1-chloro-2,4-dinitrobenzene + GSH -> S-(2,4-dinitrophenyl)glutathione + HCl [Papadopoulos 2004]; bromosulfophthalein + GSH -> ? (10.3% of the activity with 1-chloro-2,4-dinitrobenzene, isoenzyme II) [Papadopoulos 2004]; bromosulfophthalein + GSH -> ? (8.6% of the activity with 1-chloro-2,4-dinitrobenzene, isoenzyme I) [Papadopoulos 2004]; cumene hydroperoxide + GSH -> ? (106% of the activity with 1-chloro-2,4-dinitrobenzene, isoenzyme I) [Papadopoulos 2004]; cumene hydroperoxide + GSH -> ? (11.9% of the activity with 1-chloro-2,4-dinitrobenzene, isoenzyme II) [Papadopoulos 2004]; ethacrynic acid + GSH -> ? (15% of the activity with 1-chloro-2,4-dinitrobenzene, isoenzyme I) [Papadopoulos 2004]; GSH reductase + GSH -> ? (271% of the activity with 1-chloro-2,4-dinitrobenzene, isoenzyme II) [Papadopoulos 2004]; GSH reductase + GSH -> ? (87% of the activity with 1-chloro-2,4-dinitrobenzene, isoenzyme I) [Papadopoulos 2004]; trans-phenyl-butenone + GSH -> ? (312% of the activity with 1-chloro-2,4-dinitrobenzene, isoenzyme II) [Papadopoulos 2004]; trans-phenyl-butenone + GSH -> ? (71% of the activity with 1-chloro-2,4-dinitrobenzene, isoenzyme I) [Papadopoulos 2004]
Inhibitors (-) in Apis mellifera macedonica: bromosulfophthalein (0.053 mM, 50% inhibition, isoenzyme I; 1.24 mM, 50% inhibition, isoenzyme II) [Papadopoulos 2004]; chlorotriphenyltin (0.33 mM, 50% inhibition, isoenzyme I; 6.4 mM, 50% inhibition, isoenzyme II) [Papadopoulos 2004]; Cibacron blue (0.053 mM, 50% inhibition, isoenzyme I; 0.073 mM, 50% inhibition, isoenzyme II) [Papadopoulos 2004]; Hematin (0.13 mM, 50% inhibition, isoenzyme I; 1.81 mM, 50% inhibition, isoenzyme II) [Papadopoulos 2004]
KM in Apis mellifera macedonica: 0.00026 mM for 1-chloro-2,4-dinitrobenzene (isoenzyme I) [Papadopoulos 2004]; 0.00027 mM for GSH (isoenzyme I) [Papadopoulos 2004]; 0.00089 mM for 1-chloro-2,4-dinitrobenzene (isoenzyme I) [Papadopoulos 2004]; 0.0012 mM for GSH (isoenzyme I) [Papadopoulos 2004]
Source tissue in Apis mellifera macedonica: whole body (homogenate of adult worker bee) [Papadopoulos 2004]
Subunits in Apis mellifera macedonica: dimer (1 * 29000 + 1 * 25000, SDS-PAGE) [Papadopoulos 2004]
Molecular weight in Apis mellifera macedonica: 25000 Da (1 * 29000 + 1 * 25000, SDS-PAGE) [Papadopoulos 2004]; 29000 Da (1 * 29000 + 1 * 25000, SDS-PAGE) [Papadopoulos 2004]

Protein in Mucor mucedo: studied in [Hamed 2005]
Substrates and products in Mucor mucedo: glutathione + 1-chloro-2,4-dinitrobenzene -> chloride + 2,4-dinitrophenyl-glutathione [Hamed 2005]; the enzyme shows nearly no glutathione peroxidase activity [Hamed 2005]
Inhibitors (-) in Mucor mucedo: Cibacron blue [Hamed 2005]; Hematin [Hamed 2005]
IC50 in Mucor mucedo: 0.000252 mM for Cibacron blue (pH 8.0) [Hamed 2005]; 0.00355 mM for Hematin (pH 8.0) [Hamed 2005]
KM in Mucor mucedo: the enzyme does not show Michaelis-Menten kinetics [Hamed 2005]; 0.179 mM for glutathione (pH 8.0, substrate concentration 0.1-0.3 mM) [Hamed 2005]; 0.531 mM for 1-chloro-2,4-dinitrobenzene (pH 8.0, substrate concentration 0.1-0.3 mM) [Hamed 2005]; 0.65 mM for glutathione (pH 8.0, substrate concentration 0.3-2.0 mM) [Hamed 2005]; 11 mM for 1-chloro-2,4-dinitrobenzene (pH 8.0, substrate concentration 0.3-2.0 mM) [Hamed 2005]
kcat in Mucor mucedo: 39.8 s-1 for glutathione (pH 8.0, substrate concentration 0.1-0.3 mM) [Hamed 2005]; 39.8 s-1 for 1-chloro-2,4-dinitrobenzene (pH 8.0, substrate concentration 0.1-0.3 mM) [Hamed 2005]; 552 s-1 for glutathione (pH 8.0, substrate concentration 0.3-2.0 mM) [Hamed 2005]; 552 s-1 for 1-chloro-2,4-dinitrobenzene (pH 8.0, substrate concentration 0.3-2.0 mM) [Hamed 2005]
Subunits in Mucor mucedo: dimer (2 * 23400, SDS-PAGE) [Hamed 2005]
Molecular weight in Mucor mucedo: 23400 Da (2 * 23400, SDS-PAGE) [Hamed 2005]; 53000 Da (gel filtration) [Hamed 2005]
pH optimum in Mucor mucedo: 8 [Hamed 2005]
pI in Mucor mucedo: 4.8 [Hamed 2005]
Purification in Mucor mucedo: native enzyme by anion exchange and glutathione affinity chromatography [Hamed 2005]
Names used in Mucor mucedo: glutathione S-transferase [Hamed 2005]; GST [Hamed 2005]

Protein in Lactiplantibacillus plantarum: studied in [Al-Madboly 2020]
Metals and ions in Lactiplantibacillus plantarum: Mn2+ (5 mM Mn2+ increases the enzyme activity slightly to 101%) [Al-Madboly 2020]; not influenced by Ca2+, K+, and Na+ [Al-Madboly 2020]
Inhibitors (-) in Lactiplantibacillus plantarum: Cu2+ (98.7% residual activity at 5 mM) [Al-Madboly 2020]; dithiothreitol (32% residual activity at 10 mM) [Al-Madboly 2020]; EDTA (90% residual activity at 10 mM) [Al-Madboly 2020]; Fe2+ (40% residual activity at 5 mM) [Al-Madboly 2020]; Mg2+ (89.3% residual activity at 5 mM) [Al-Madboly 2020]; SDS (61% residual activity at 10 mM) [Al-Madboly 2020]; Zn2+ (65.4% residual activity at 5 mM) [Al-Madboly 2020]
Specific activity in Lactiplantibacillus plantarum: 1789.5 µmol/min/mg (crude extract, at pH 6.0 and 40°C) [Al-Madboly 2020]; 3980.6 µmol/min/mg (after 2.22fold purification, at pH 6.0 and 40°C) [Al-Madboly 2020]
Expression in Lactiplantibacillus plantarum: up-regulated (0.05% (v/v) H2O2, 0.05% (w/v) SDS, 0.1% (w/v) urea, 1% (v/v) 1-butanol, 0.05% (2/v) bile salt, 2% (v/v) ethanol, 0.05% (w/v) equally mixed amino acids, pH 6.0 and anaerobic incubation at 40°C for 24 h enhances enzyme productivity) [Al-Madboly 2020]
Subunits in Lactiplantibacillus plantarum: x * 25000, SDS-PAGE [Al-Madboly 2020]
pH optimum in Lactiplantibacillus plantarum: 6 [Al-Madboly 2020]
pH range in Lactiplantibacillus plantarum: 4-7 (the enzyme is able to retain its activity at pH range 4.0-7.0. Slight reduction in the activity is recorded at pH 8.0) [Al-Madboly 2020]
Temperature optimum in Lactiplantibacillus plantarum: 40 °C [Al-Madboly 2020]
Temperature range in Lactiplantibacillus plantarum: 40-60 °C (the enzyme retains 70% of its activity at 50°C and lose about 36% of the activity at 60°C. A marked decrease in the relative activity of the enzyme of 25% is noticed at 70°C) [Al-Madboly 2020]
pI in Lactiplantibacillus plantarum: 7 (isoelectric focusing) [Al-Madboly 2020]
pH stability in Lactiplantibacillus plantarum: 4-7 (the enzyme retains its activity for 1 h at the pH range 4.0-7.0) [Al-Madboly 2020]
Thermal stability in Lactiplantibacillus plantarum: 4-70 °C (the enzyme retains its full activity for 1 h at 4-40°C. After 1 h at 50, 60, and 70°C, the enzyme retains about 80, 60 and 10% of its activity, respectively) [Al-Madboly 2020]
Purification in Lactiplantibacillus plantarum: Q-Sepharose column chromatography and GSH-agarose affinity chromatography [Al-Madboly 2020]
Names used in Lactiplantibacillus plantarum: glutathione S-transferase [Al-Madboly 2020]; GST [Al-Madboly 2020]

Protein in Wiseana cervinata: porina moth [Clark 1984]
Reaction and mechanism in Wiseana cervinata: RX + glutathione = HX + R-S-glutathione (random steady state mechanism) [Clark 1984]
Substrates and products in Wiseana cervinata: glutathione + 1,2-dichloro-4-nitrobenzene -> ? [Clark 1984]; glutathione + 1-chloro-2,4-dinitrobenzene -> S-2,4-dinitrophenylglutathione + HCl [Clark 1984]; glutathione + 4-nitrobenzyl chloride -> ? [Clark 1984]; glutathione + ethacrynic acid -> ? [Clark 1984]; glutathione + indomethane -> ? [Clark 1984]; glutathione + iodomethane -> ? [Clark 1984]; specificity [Clark 1984]; no substrate: bromosulfophthalein [Clark 1984]; no substrate: 4-nitrobenzyl chloride [Clark 1984]; no substrate: 4-nitropyridine N-oxide [Clark 1984]; no substrate: 1,2-epoxy-3-(4-nitrophenoxy)propane [Clark 1984]; RX + glutathione -> HX + R-S-glutathione (RX: R: aliphatic, aromatic or heterocyclic, X: sulfate, nitrite or halide, enzyme also catalyzes: the addition of aliphatic epoxides and arene oxides to glutathione, the reduction of polyol nitrate by glutathione to polyol and nitrite, certain isomerization reactions and disulfide interchange) [Clark 1984]
Inhibitors (-) in Wiseana cervinata: NaCl (0.2 M, 50% inhibition) [Clark 1984]; S-(2,4-dinitrophenyl)glutathione [Clark 1984]
Specific activity in Wiseana cervinata: 108 µmol/min/mg [Clark 1984]
Source tissue in Wiseana cervinata: larva [Clark 1984]
Subunits in Wiseana cervinata: dimer (2 * 22800 or 2 * 24600, SDS-PAGE) [Clark 1984]
Molecular weight in Wiseana cervinata: 22800 Da (2 * 22800 or 2 * 24600, SDS-PAGE) [Clark 1984]; 24600 Da (2 * 22800 or 2 * 24600, SDS-PAGE) [Clark 1984]; 45000-50000 Da [Clark 1984]
pH optimum in Wiseana cervinata: 7.5-8.5 [Clark 1984]

Protein in Lucilia cuprina: sheep blowfly [Caccuri 1997]; GST1 (P42860) (isozyme GSTD1 or Delta or Theta class isozyme; Sigma and Delta GST isozymes) [Pal 2012]
Reaction and mechanism in Lucilia cuprina: RX + glutathione = HX + R-S-glutathione (mechanism) [Caccuri 1997]
Substrates and products in Lucilia cuprina: 1-chloro-2,4-dinitrobenzene + glutathione -> S-(2,4-dinitrophenyl)-glutathione + HCl [Caccuri 1997]; 1-chloro-2,4-dinitrobenzene + glutathione -> S-(2,4-dinitrophenyl)glutathione + HCl (best substrate) [Pal 2012]; 3,4-dichloronitrobenzene + glutathione -> ? [Pal 2012]; 4-nitrophenyl acetate + glutathione -> ? [Pal 2012]; dehydroascorbic acid + glutathione -> ? [Pal 2012]; trans-2-nonenal + glutathione -> ? [Pal 2012]
kcat in Lucilia cuprina: 0.28 s-1 for glutathione (S9A mutant, cosubstrate: 1-chloro-2,4-dinitrobenzene) [Caccuri 1997]; 53 s-1 for glutathione (wild-type, cosubstrate: 1-chloro-2,4-dinitrobenzene) [Caccuri 1997]; 144 s-1 for glutathione (Y113F mutant, cosubstrate: 1-chloro-2,4-dinitrobenzene) [Caccuri 1997]
Specific activity in Lucilia cuprina: activity of isozymes from the different stages with other substrates, overview [Pal 2012]; 4.33 µmol/min/mg (purified overall GST activity in adult, substrate 1-chloro-2,4-dinitrobenzene, pH and temperature not specified in the publication) [Pal 2012]; 4.57 µmol/min/mg (purified overall GST activity in eggs, substrate 1-chloro-2,4-dinitrobenzene, pH and temperature not specified in the publication) [Pal 2012]; 6.17 µmol/min/mg (purified overall GST activity in larvae, substrate 1-chloro-2,4-dinitrobenzene, pH and temperature not specified in the publication) [Pal 2012]; 14.5 µmol/min/mg (purified overall GST activity in pupae, substrate 1-chloro-2,4-dinitrobenzene, pH and temperature not specified in the publication) [Pal 2012]
Source tissue in Lucilia cuprina: analysis of GST activity and levels of the Sigma and Delta GSTs during development examined at the four developmental stages, egg, larvae, pupae and adult, tissue distribution, overview [Pal 2012]
Variants in Lucilia cuprina: S9A (decreased kcat) [Caccuri 1997]; Y113F (increased kcat) [Caccuri 1997]
Subunits in Lucilia cuprina: peptide mapping of Sigma and Delta class isozymes using the sequences of GSTs from Drosophila melanogaster and Musca domestica, overview [Pal 2012]
Purification in Lucilia cuprina: native Sigma and Delta class isozymes by gel filtration, glutathione affinity chromatography, and anion exchange chromatography, 103fold from pupae, 100fold from larvae, 51.7fold from egg (only Delta GST isozyme), and 52fold from adult [Pal 2012]
Names used in Lucilia cuprina: GSTD1 [Pal 2012]

References:
[Jakoby 1985] Jakoby, W.B. Glutathione transferases: an overview (1985), Methods Enzymol., 113, 495-499.
[Clark 1984] Clark, A.G.; Drake, B. Purification and properties of glutathione S-transferases from larvae of Wiseana cervinata (1984), Biochem. J., 217, 41-50.
[Reddy 1983b] Reddy, C.C.; Burgess, J.R.; Gong, Z.Z.; Massaro, E.J.; Tu, C.P.D. Purification and characterization of the individual glutathione S-transferases from sheep liver (1983), Arch. Biochem. Biophys., 224, 87-101.
[Caccuri 1997] Caccuri, A.M.; Antonini, G.; Nicotra, M.; Battistoni, A.; Lo Bello, M.; Board, P.G.; Parker, M.W.; Ricci, G. Catalytic mechanism and role of hydroxyl residues in the active site of theta class glutathione S-transferases. Investigation of Ser-9 and Tyr-113 in a glutathione S-transferase from the Australian sheep blowfly, Lucilia cuprina (1997), J. Biol. Chem., 272, 29681-29686.
[Hoppner 2004] Hoppner, J.; Perbandt, M.; Betzel, C.; Walter, R.D.; Liebau, E. Crystallization of the major cytosolic glutathione S-transferase from Onchocerca volvulus (2004), Acta Crystallogr. Sect. D, 60, 1496-1497.
[Prabhu 2003] Prabhu, K.S.; Reddy, P.V.; Liken, A.D.; Jones, E.C.; Yennawar, H.P.; Reddy, C.C. Identification, characterization, and properties of a class alpha microsomal glutathione S-transferase (2003), Adv. Exp. Med. Biol., 525, 189-192.
[Papadopoulos 2004] Papadopoulos, A.I.; Polemitou, I.; Laifi, P.; Yiangou, A.; Tananaki, C. Glutathione S-transferase in the insect Apis mellifera macedonica kinetic characteristics and effect of stress on the expression of GST isoenzymes in the adult worker bee (2004), Comp. Biochem. Physiol. C, 139, 93-97.
[Zhan 2005] Zhan, B.; Liu, S.; Perally, S.; Xue, J.; Fujiwara, R.; Brophy, P.; Xiao, S.; Liu, Y.; Feng, J.; Williamson, A.; Wang, Y.; Bueno, L.L.; Mendez, S.; Goud, G.; Bethony, J.M.; Hawdon, J.M.; Loukas, A.; Jones, K.; Hotez, P.J. Biochemical characterization and vaccine potential of a heme-binding glutathione transferase from the adult hookworm Ancylostoma caninum (2005), Infect. Immun., 73, 6903-6911.
[Hamed 2005] Hamed, R.R.; Abu-Shady, M.R.; El-Beih, F.M.; Abdalla, A.M.; Afifi, O.M. Purification and characterization of a glutathione S-transferase from Mucor mucedo (2005), Pol. J. Microbiol., 54, 153-160.
[Thompson 2007] Thompson, L.C.; Ladner, J.E.; Codreanu, S.G.; Harp, J.; Gilliland, G.L.; Armstrong, R.N. 2-Hydroxychromene-2-carboxylic acid isomerase: a kappa class glutathione transferase from Pseudomonas putida (2007), Biochemistry, 46, 6710-6722.
[Torres-Rivera 2008a] Torres-Rivera, A.; Landa, A. Glutathione transferases from parasites: a biochemical view (2008), Acta Trop., 105, 99-112.
[Del Buono 2007] Del Buono, D.; Scarponi, L.; Espen, L. Glutathione S-transferases in Festuca arundinacea: identification, characterization and inducibility by safener benoxacor (2007), Phytochemistry, 68, 2614-2624.
[Allocati 2008] Allocati, N.; Federici, L.; Masulli, M.; Favaloro, B.; Di Ilio, C. Cysteine 10 is critical for the activity of Ochrobactrum anthropi glutathione transferase and its mutation to alanine causes the preferential binding of glutathione to the H-site (2008), Proteins, 71, 16-23.
[Nakamura 2013] Nakamura, C.; Yajima, S.; Miyamoto, T.; Sue, M. Structural analysis of an epsilon-class glutathione transferase from housefly, Musca domestica (2013), Biochem. Biophys. Res. Commun., 430, 1206-1211.
[Pal 2012] Pal, R.; Sanil, N.; Clark, A. Developmental studies on the Sigma and Delta-1 glutathione transferases of Lucilia cuprina (2012), Comp. Biochem. Physiol. D, 7, 28-34.
[Al-Madboly 2020] Al-Madboly, L.A.; Ali, S.M.; Fakharany, E.M.E.; Ragab, A.E.; Khedr, E.G.; Elokely, K.M. Stress-based production, and characterization of glutathione peroxidase and glutathione S-transferase enzymes from Lactobacillus plantarum (2020), Front. Bioeng. Biotechnol., 8, 78 .